Reactions and enzymes of one metabolic pathway
1. rac-4-hydroxynonenal + glutathione = S-(4-hydroxy-1-oxononan-3-yl)glutathione
   enzyme: glutathione transferase (EC 2.5.1.18) [Homo sapiens GSTT2, GSTA1, GSTA2, GSTA3, GSTA4, GSTA5, GSTK1, GSTM1, GSTM2, GSTM3, GSTM4, GSTM5; Mus musculus Gsta1, Gsta2, Gsta3, Gsta4, Gstk1, Gstm1, Gstm2, Gstm3, Gstm4, Gstm5, Gstm6, Gstm7; Saccharomyces cerevisiae S288C GRX1, GRX2, GTT1, GTT2, GTO1, ECM4, GTO3; Escherichia coli K-12 gstA, gstB, yfcF; Arabidopsis thaliana DHAR1, DHAR2, DHAR3, DHAR4, P42769, GSTF2, GSTF3, GSTF4, GSTF5, GSTF6, GSTF7, GSTF8]
   note: natural substrates
   ids: MetaCyc RXN-13673; BRENDA BS407314
2. 4-hydroxy-2-nonenal-glutathione conjugate + H2O = 4-hydroxy-2-nonenal-[Cys-Gly] conjugate + L-glutamate
   enzyme: glutathione gamma-glutamate hydrolase (EC 3.4.19.13) [Homo sapiens GGT1, GGT3P, GGT5, GGT6, GGT7; Mus musculus Ggt1, Ggt5, Ggt6, Ggt7; Saccharomyces cerevisiae S288C ECM38; Escherichia coli K-12 ggt; Arabidopsis thaliana GGT1, GGT2, GGT3; Bacillus subtilis subsp. subtilis str. 168 ggt, ywrD]; folate gamma-glutamyl hydrolase (EC 3.4.19.9) [Homo sapiens GGH; Mus musculus Ggh; Arabidopsis thaliana GGH1, GGH2, GGH3]
   note: natural substrates
   ids: MetaCyc RXN-13675; BRENDA BS422584
3. S-(4-hydroxy-nonenal-3-yl)-L-cysteine + acetyl-CoA = 4-hydroxy-2-nonenal-N-acetyl-L-cysteine + coenzyme A + H+
   enzyme: cysteine-S-conjugate N-acetyltransferase (EC 2.3.1.80) [Homo sapiens NAT8; Mus musculus Nat8; Bacillus subtilis subsp. subtilis str. 168 snaA]
   note: natural substrates
   ids: MetaCyc RXN-13678
4. 4-hydroxy-2-nonenal-[Cys-Gly] conjugate + H2O = 4-hydroxy-2-nonenal-[L-Cys] conjugate + glycine
   enzyme: membrane alanyl aminopeptidase (EC 3.4.11.2) [Homo sapiens ANPEP; Mus musculus Anpep; Escherichia coli K-12 pepN; Arabidopsis thaliana APM1]; cysteinylglycine-S-conjugate dipeptidase (EC 3.4.13.23) [Homo sapiens LAP3; Mus musculus Lap3]
   note: natural substrates
   ids: MetaCyc RXN-13677; BRENDA BS422585
Gene names in square brackets are Swiss-Prot proteins with that EC number.

Pathway: 4-hydroxy-2-nonenal detoxification (MetaCyc pathway; reactions matched in BKMS-react)